Relations of Homo sapiens SND1 in PhosphoSitePlus, through Pathway Commons

SND1 has its phosphorylation controlled by MAPK8 [PMID 20068231, 21712546, 23186163, 23749302, 24719451, 25159151 and 3 more].